PBP1 (SGD:S000003410)
Organism: Saccharomyces cerevisiae S288C
Type: Gene Ontology causal activity model

Annotated activities:
- PBP1 has mRNA binding [high throughput direct assay: PMID 23222640]
- PBP1 acts in maintenance of rDNA [mutant phenotype: PMID 25073155]
- PBP1 acts in positive regulation of translation [physical interaction: PMID 15082763]
- PBP1 acts in regulation of mitophagy [mutant phenotype: PMID 30982600]
- PBP1 acts in cytoplasmic stress granule assembly (part of cellular response to glucose starvation) [mutant phenotype: PMID 18981231]
- PBP1 acts in positive regulation of translation (input HO) [mutant phenotype: PMID 15082763]
- PBP1 acts in negative regulation of TORC1 signaling [mutant phenotype: PMID 30982600]
Other statements:
- PBP1 (located in cytoplasm) [high throughput direct assay: PMID 14562095]
- PBP1 (located in cytoplasmic stress granule) [direct assay: PMID 18981231]
- PBP1 (located in cytoplasmic stress granule) [high throughput direct assay: PMID 26777405]
- PBP1 (located in mitochondrion) [high throughput direct assay: PMID 16823961]
- PBP1 (located in nucleus) [high throughput direct assay: PMID 14562095]